Pathway figure: Model illustrating BEFV-induced autophagy signaling pathways
Paper: Bovine ephemeral fever virus triggers autophagy enhancing virus replication via upregulation of the Src/JNK/AP1 and PI3K/Akt/NF-κB pathways and suppression of the PI3K/Akt/mTOR pathway. Ching-Yuan Cheng, et al. Vet Res. 2019;50:79. PMC6785866, F9
Automatic matches of the figure's words to Homo sapiens gene names (unchecked): AKT3, MAPK9, MAPK10, MTOR, AKT1, AKT2, FOS, FOSB, FOSL2, JUN, SRC, PIK3R6, PIK3R5, PIK3R4, NFKB1, JUNB, JUND, FOSL1, PIK3CA, PIK3R3, PIK3CB, MAPK8, PIK3CG, PIK3CD

Caption: A model illustrating BEFV-induced autophagy signaling pathways. BEFV triggers autophagy to benefit viral production through either activation of the PI3K/Akt/NF-κB or Src/JNK/AP-1 pathways in the early to middle stages of infection (A, B) as well as suppression of the PI3K/Akt/mTOR complex 1 in the late stage of infection (C).
